Curated chemical-gene interactions, Comparative Toxicogenomics Database
Organism: Homo sapiens

Interactions in context:
- ABCB1 protein results in increased export of the compound (PMID 30102254)
- the compound binds to and results in increased activity of PPARA protein (PMID 17906680)

Effects on cell and tissue processes:
- [shuanghuang shengbai affects alcohol metabolic process] which affects the abundance of the compound, in Lung, Cell Line, Tumor, Serum (PMID 36933457)
- CNR2 gene mutant form inhibits the reaction [the compound results in decreased leukocyte chemotaxis involved in inflammatory response], in Colon, Cell Line, Tumor (PMID 30102254)
- CNR2 gene mutant form inhibits the reaction [[the compound results in decreased leukocyte chemotaxis involved in inflammatory response] which results in increased negative regulation of neutrophil chemotaxis], in Colon, Cell Line, Tumor (PMID 30102254)
- the compound results in decreased leukocyte chemotaxis involved in inflammatory response, in Colon, Cell Line, Tumor (PMID 30102254)
- [the compound results in decreased leukocyte chemotaxis involved in inflammatory response] which results in increased negative regulation of neutrophil chemotaxis, in Colon, Cell Line, Tumor (PMID 30102254)
- the compound inhibits the reaction [8-hydroxy-11,12-epoxyeicosa-5,9,14-trienoic acid results in increased positive regulation of neutrophil migration], in Neutrophils (PMID 30102254)

Compound: N-oleoylethanolamine (MeSH C033595)
